Organisms with evidence: Arabidopsis thaliana, Zea mays subsp. mays, Streptomyces griseus
Source: MetaCyc

Steps:
1. L-tryptophan + pyruvate <=> (indol-3-yl)pyruvate + L-alanine (EC 2.6.1.99)
   enzyme: L-tryptophan:pyruvate aminotransferase [Arabidopsis thaliana], encoded by TAA1 (At1g70560); cofactors: pyridoxal 5'-phosphate; located in cytoplasm
   enzyme: L-tryptophan:pyruvate aminotransferase [Zea mays], encoded by vt2 (C4J4W2), tar1 (B4FQ44)
   enzyme: tryptophan—pyruvate aminotransferase [Streptomyces griseus], encoded by orf2651 (A0A0D3RBW0)
2. (indol-3-yl)pyruvate + NADPH + oxygen + H+ => (indol-3-yl)acetate + CO2 + NADP+ + H2O (EC 1.14.13.168)
   enzyme: indole-3-pyruvate monooxygenase [Arabidopsis thaliana], encoded by YUC2 (At4g13260); cofactors: FAD
   enzyme: indole-3-pyruvate monooxygenase, gene not recorded
   enzyme: indole-3-pyruvate monooxygenase [Zea mays], encoded by spi1 (B6D9L5), yuc1
   enzyme: indole-3-pyruvate monooxygenase, gene not recorded (protein indole-3-pyruvate monooxygenase YUC6); cofactors: FAD
   enzyme: indole-3-pyruvate monooxygenase [Arabidopsis thaliana], encoded by YUC6

Genes (8): TAA1, vt2, tar1, orf2651, YUC2, spi1, yuc1, YUC6

Pathway name: indole-3-acetate biosynthesis I

Identifier: PWYDQC-4
Synonyms: auxin biosynthesis; IPA auxin biosynthesis; IAA biosynthesis I; indole-3-acetic acid biosynthesis I
Pathway class: Auxin Biosynthesis
Expected taxonomic range: Viridiplantae
